TIMP1 (TIMP metallopeptidase inhibitor 1)
Signalling relations curated in SPIKE. Organism: Homo sapiens.

- Upstream: TWIST1 inhibits (-) TIMP1 by transcription regulation [Okamura 2009, PMID 19513566]
- Upstream: TWIST1 regulates (effect not stated) TIMP1 by transcription regulation [Okamura 2009, PMID 19513566]
- Upstream: GNRHR inhibits (-) TIMP1 [Lamari 2006, PMID 17201186]
- Interacts with: EEF1B2 (IP) [PMID 16169070]; ECH1 (IP) [PMID 16169070]; SUMO2 (Y2H) [PMID 16169070, 17145710]; MMP3 [PMID 12834347]; MMP1 (IP) [PMID 16189514]; CD63 [PMID 16917503]; RECQL5 (IP) [PMID 16169070]